Reaction: H+ + NADPH + O2 + CMP-N-acetylneuraminate <-> H2O + NADP+ + CMP-N-glycoloylneuraminate (SABIO-RK)